RHEA:56200: a 3-O-[N-acetyl-alpha-D-galactosaminyl]-L-seryl-[protein] + UDP-alpha-D-galactose = a 3-O-[beta-D-galactosyl-(1->3)-N-acetyl-alpha-D-galactosaminyl]-L-seryl-[protein] + UDP + H(+)

Left side:
- a 3-O-[N-acetyl-alpha-D-galactosaminyl]-L-seryl-[protein]: GENERIC:12788; reactive part a 3-O-[N-acetyl-alpha-D-galactosaminyl]-L-serine residue (CHEBI:53604)
- UDP-alpha-D-galactose [UDP-α-D-galactose(2−)]: CHEBI:66914; formula C15H22N2O17P2, charge -2; SMILES O=c1ccn([C@@H]2O[C@H](COP(=O)([O-])OP(=O)([O-])O[C@H]3O[C@H](CO)[C@H](O)[C@H](O)[C@H]3O)[C@@H](O)[C@H]2O)c(=O)[nH]1
Right side:
- a 3-O-[beta-D-galactosyl-(1->3)-N-acetyl-alpha-D-galactosaminyl]-L-seryl-[protein]: GENERIC:13922; reactive part a 3-O-[beta-D-galactosyl-(1->3)-N-acetyl-alpha-D-galactosaminyl]-L-serine residue (CHEBI:137949)
- UDP [UDP(3−)]: CHEBI:58223; formula C9H11N2O12P2, charge -3; SMILES O=c1ccn([C@@H]2O[C@H](COP(=O)([O-])OP(=O)([O-])[O-])[C@@H](O)[C@H]2O)c(=O)[nH]1
- H(+) [hydron]: CHEBI:15378; formula H, charge 1; SMILES [H+]
Reaction SMILES (left to right): *N[C@@H](CO[C@H]1O[C@H](CO)[C@H](O)[C@H](O)[C@H]1NC(C)=O)C(*)=O.O=C1C=CN([C@@H]2O[C@H](COP(=O)([O-])OP(=O)([O-])O[C@H]3O[C@H](CO)[C@H](O)[C@H](O)[C@H]3O)[C@@H](O)[C@H]2O)C(=O)N1>>*N[C@@H](CO[C@H]1O[C@H](CO)[C@H](O)[C@H](O[C@@H]2O[C@H](CO)[C@H](O)[C@H](O)[C@H]2O)[C@H]1NC(C)=O)C(*)=O.O=C1C=CN([C@@H]2O[C@H](COP(=O)([O-])OP(=O)([O-])[O-])[C@@H](O)[C@H]2O)C(=O)N1.[H+]
Status: approved, chemically balanced.
Gene Ontology function: GO:0016263 N-acetylgalactosaminide beta-1,3-galactosyltransferase activity
Cross-references: MetaCyc 2.4.1.122-RXN; KEGG R05908
Specific form of: an N-acetyl-alpha-D-galactosaminyl derivative + UDP-alpha-D-galactose = a beta-D-galactosyl-(1->3)-N-acetyl-alpha-D-galactosaminyl derivative + UDP + H(+) (RHEA:15621)

Enzymes curated in Swiss-Prot (5 proteins, 5 organisms):
- Drosophila melanogaster (Fruit fly): C1GalTA, Glycoprotein-N-acetylgalactosamine 3-beta-galactosyltransferase 1 (Q7K237; physiological direction left-to-right; experimental; PMID:31719620)
- Bos taurus (Bovine): C1GALT1, Glycoprotein-N-acetylgalactosamine 3-beta-galactosyltransferase 1 (Q0VC84; physiological direction left-to-right; by similarity)
- Homo sapiens (Human): C1GALT1, Glycoprotein-N-acetylgalactosamine 3-beta-galactosyltransferase 1 (Q9NS00; physiological direction left-to-right; by similarity)
- Mus musculus (Mouse): C1galt1, Glycoprotein-N-acetylgalactosamine 3-beta-galactosyltransferase 1 (Q9JJ06; physiological direction left-to-right; by similarity)
- Rattus norvegicus (Rat): C1galt1, Glycoprotein-N-acetylgalactosamine 3-beta-galactosyltransferase 1 (Q9JJ05; physiological direction left-to-right; by similarity)

Literature: PMID:18179256, PMID:6789880, PMID:6801057, PMID:16207894, PMID:20418877, PMID:31719620, PMID:11677243, PMID:6366476
